Metabolic rewiring in the brain microenvironment
Metabolic adaptations in cancer progression. Yiming Peng-Winkler, et al. Physiol Rev. 2026 Jan 01;106(1). PMC7618854, F10

The brain interstitial space and the cerebrospinal fluid are poor in glucose. Thus, metastatic cells upregulate the enzymes to catabolize glucose efficiently and make use of alternative metabolites including branched-chain amino acids (BCAA), acetate, glutamine (also contributing to antioxidant defense through the antiport with cysteine), γ-aminobutyric acid (GABA) and speculatively ketone bodies. Furthermore, metastatic cells upregulate de novo synthesis pathways to feed membrane and nucleotide synthesis necessary for proliferation. However, resident cells metabolically support cancer cells by supplying nutrients such as glucose, fatty acids, speculatively through gap junctions, and enhance protumorous signaling via glutamate-activated N-methyl-D-aspartate receptor (NMDAR). FBP2, Fructose bisphosphatase 2; PCK1/2, Phosphoenolpyruvate carboxykinase 1/2; LDH, Lactate dehydrogenase, NK, Natural killer; ACSS2, Acyl-coenzyme A synthetase short-chain family member 2; PHGDH, Phosphoglycerate dehydrogenase; SREBP1, Sterol regulatory element-binding protein 1; FASN, Fatty acid synthase; ACC1, Acetyl-CoA carboxylase 1; TCA, Tricarboxylic acid; ETC, Electron transport chain; ATP, Adenosine triphosphate; α-KG, α-Ketoglutarate; SLC7A11, Solute carrier family 7 member 11; ROS, Reactive oxygen species; PPARγ, Peroxisome proliferator activated receptor gamma; miR-122, microRNA 122

Possible Homo sapiens genes, matched automatically to the figure's text: FBP2, PHGDH, PCK1, PCK2, FASN, ACSS2, SLC7A11
